Enzyme: CK2
Species: Caenorhabditis elegans
Database: iPTMnet
Note: the organism is that of the substrates

Substrates (phosphorylation sites) (1):
- pkd-2 (Polycystin-2): S534 (UniProt); PMID 16481400
